Ttc9 (MGI:MGI:1916730)
GO-CAM causal activity model. Organism: Mus musculus.

Annotated activities:
- Ttc9 acts causally upstream of or within bone development [PMID 25798063]